D-ornithine:citrate ligase (AMP-forming)
KEGG reaction R12353

Equation:
D-Ornithine + Citrate + ATP <=> N5-Citryl-D-ornithine + AMP + Diphosphate

Compounds:
ATP (C00002, C10H16N5O13P3)
Diphosphate (C00013, H4P2O7)
AMP (C00020, C10H14N5O7P)
Citrate (C00158, C6H8O7)
D-Ornithine (C00515, C5H12N2O2)
N5-Citryl-D-ornithine (C22101, C11H18N2O8)

Substrate-product pairs:
Citrate / N5-Citryl-D-ornithine (RC00090)
D-Ornithine / N5-Citryl-D-ornithine (RC00096)

Pathways:
Biosynthesis of various other secondary metabolites (map00997)
Metabolic pathways (map01100)
Biosynthesis of secondary metabolites (map01110)

Modules:
Staphyloferrin A biosynthesis, L-ornithine => staphyloferrin A (M00876)

Enzymes:
D-ornithine---citrate ligase (EC 6.3.2.58)

Orthologs:
D-ornithine---citrate ligase (sfnaD, K23446)

Cross-references:
RHEA: 59139

References:
Cotton JL et al. Identification and characterization of the Staphylococcus aureus gene cluster coding for staphyloferrin A. Biochemistry 48:1025-35 (2009) PMID:19138128
